Hyperplasia, Mammary gland leads to Increased, latency period
Key event relationship 1115, AOP-Wiki
Upstream event: Hyperplasia, Mammary gland
Downstream event: Increased, latency period

Part of:
- GnRH pulse disruption leading to mammary adenomas and carcinomas in the SD rat. (AOP 168)